D-Hexose phosphate (cpd12156) in ModelSEED biochemistry

KEGG C02672; ChEBI 140159

Formed in:
- D-Hexose + Acyl phosphate <=> Acid + D-Hexose phosphate (rxn06504, EC 2.7.1.61)
- D-Hexose + Acyl phosphate <=> Carboxylic acid + D-Hexose phosphate (rxn11576, EC 2.7.1.61)
- Acyl phosphate + D-hexose <=> H+ + D-Hexose phosphate + a carboxylate (rxn48805)